Pathway figure: Nutrient-deprived cancer cells preferentially use sialic acid to maintain cell surface glycosylation
Paper: Nutrient-deprived cancer cells preferentially use sialic acid to maintain cell surface glycosylation. Haitham A. Badr, et al. Biomaterials. ;70:23-36. PMC4658327, F1
Candidate Homo sapiens genes, from OCR of the figure and alias matching: OGT, GALE, GNE, MUC1, EGFR, RENBP, GC, NPL, COCH

Caption: Cancer cells are characterized by the “Warburg effect” wherein the cells use greatly increased levels of glucose (indicated by the black arrows throughout the diagram). One consequence of increased glucose utilization by cancer cells is increased production of UDP-GlcNAc, which promotes cancer progression by several complementary glycan-based mechanisms including (1) O-GlcNAc protein modification, (2) production of mucin-type O-glycans such as those that decorate MUC1, (3) activation of GlcNAc transferases 4 and 5, which produce highly-branched N-glycans linked to cancer including through promotion of EGFR signaling, and (4) sialic acid biosynthesis via ManNAc production. In all of these cases, lower glucose uptake found naturally in normal cells or induced by nutrient deprivation in cancer cells is expected to reduce UDP-GlcNAc levels and attenuate these cancer-promoting mechanisms (as indicated schematically by the smaller blue arrows). Supplementation of nutrient-deprived cells with sialic acids (e.g., either Neu5Ac or Neu5Gc, bottom) leads to several plausible outcomes that can counteract the effects of nutrient deprivation and maintain the production of cancer-promoting glycans (indicated with the green arrows) including (A) direct incorporation into cellular glycans, (B) catabolism to ManNAc, which can be re-used for sialic acid production (not shown) or conversion to GlcNAc. In turn, GlcNAc can (C) be salvaged by the HBP and used to replenish cellular supplies of UDP-GlcNAc or (D) be routed into a pathway that creates fructose-6-phosphate that can be used for energy production. Specific endpoints investigated in this report are highlighted in yellow.
